Dipeptides
Homo sapiens, Comparative Toxicogenomics Database, MeSH D004151

Interactions in context:
- benzyloxycarbonylleucyl-leucyl-leucine aldehyde promotes the reaction [[DPP7 protein results in increased cleavage of Dipeptides] which results in increased abundance of 4-nitroaniline] (PMID 16725115)
- DPP7 protein results in increased cleavage of Dipeptides (PMID 16725115)
- [DPP7 protein results in increased cleavage of Dipeptides] which results in increased abundance of 4-nitroaniline (PMID 16725115)
- Etoposide promotes the reaction [[DPP7 protein results in increased cleavage of Dipeptides] which results in increased abundance of 4-nitroaniline] (PMID 16725115)
- Nigericin promotes the reaction [[DPP7 protein results in increased cleavage of Dipeptides] which results in increased abundance of 4-nitroaniline] (PMID 16725115)
- UAMC00039 inhibits the reaction [[DPP7 protein results in increased cleavage of Dipeptides] which results in increased abundance of 4-nitroaniline] (PMID 16725115)
